A KEGG ortholog group

[Pathways]
- Amoebiasis (map05146)

This ortholog is adhesin.
KEGG ortholog K13969
Symbol: ADH112

[References]
- Garcia-Rivera G et al. Entamoeba histolytica : a novel cysteine protease and an adhesin form the 112 kDa surface protein. Mol Microbiol 33:556-68 (1999) PMID:10417646
